Candidate Homo sapiens genes, from OCR of the figure and alias matching: TSC2, MTOR, PTEN

Caption: Pancreatic PI3K/AKT/mTOR: normal versus pathological. In a healthy cell, such as a pancreatic cell, different ligands (growth factors, hormones, cytokines, or chemokines) bind to tyrosine kinase (RTKs) or G-protein receptors (GPCRs) located in the cell membrane, leading to PI3K activation by phosphorylation. Further, PI3K catalyzes the phosphorylation of phosphatidylinositol 4,5-bisphosphate (PIP2) at phosphatidylinositol 3,4,5-trisphosphate (PIP3), leading to AKT activation. AKT activation consists of two phosphorylation processes, one performed by mammalian target of rapamycin complex 2 (mTORC2) at serine 473 residue and the second one at threonine 308 residue performed by phosphoinositide-dependent kinase 1 (PDK1). Phosphorylated AKT induces further activation of mTOR and tuberous sclerosis protein 1 (TSC1) and TSC2 inhibition. In addition, mTOR phosphorylates ribosomal protein S6 kinases (S6K) and 4E-binding protein 1 (4E-BP1). The binding of growth factors to RTKs leads to Ras activation and in the end to extracellular signal-regulated kinase (ERK) activation, correlated with cell proliferation. Altogether, ERK and AKT activation are conducive to cell growth, proliferation, protein synthesis, autophagy, and apoptosis. In pancreatic cancer cells, besides growth factors, hormones, and cytokines, KRAS mutations activate PI3K and Ras. Moreover, these types of cells are characterized by PIK3CA mutations and PTEN loss. All these molecular events are associated with an overexpression of AKT phosphorylation, regarded as a pro-oncogenic factor. Together with ERK, AKT induces tumor growth, proliferation, migration, and invasion. “+”: activates, “−”: inhibits.
Paper: Targeting PI3K/AKT/mTOR Signaling Pathway in Pancreatic Cancer: From Molecular to Clinical Aspects. Silviu Stanciu, et al. Int J Mol Sci. 2022 Sep;23(17):10132. PMC9456549, F2
Pathway figure: Targeting PI3K/AKT/mTOR Signaling Pathway in Pancreatic Cancer: From Molecular to Clinical Aspects
